Target: BGLF4+UBA52
Organism: Homo sapiens
Identifier: complex of P13288_P62987

Regulation collected from pathway and interaction resources:
ADRM1+PSMA1+PSMA2+PSMA3+PSMA4+PSMA5+PSMA6+PSMA7+PSMB1+PSMB2+PSMB3+PSMB4+PSMB5+PSMB6+PSMB7+PSMC1+PSMC2+PSMC3+PSMC4+PSMC5+PSMC6+PSMD1+PSMD11+PSMD12+PSMD13+PSMD14+PSMD2+PSMD3+PSMD4+PSMD6+PSMD7+PSMD8+SEM1 complex inhibits BGLF4+UBA52 [SIGNOR; PMID 15571818]